A compound

Properties
* Formula: C20H18O8
* Exact mass: 386.1002
* Mol weight: 386.35

Classification
* Phytochemical compounds > Phenylpropanoids > Lignans > Neolignans

The compound described above: Diferulic acid
KEGG compound C10446

Cross-references
* CAS: 436-96-4
* PubChem: 12629
* ChEBI: 27420
* KNApSAcK: C00002734
* NIKKAJI: J82.063F
